Genetic engineering of novel yellow color african violet (Saintpaulia ionantha) produced by accumulation of Aureusidin 6-O-glucoside
Genetic engineering of novel yellow color african violet (Saintpaulia ionantha) produced by accumulation of Aureusidin 6-O-glucoside. Amir Rajabi, et al. Biol Proced Online. 2022;24:3. PMC8903692, F1

Simplified diagram of biosynthetic pathways flavonoids in A. majus. The 4’-O-glucosylation of chalcone by cytosolic 4’CGT followed by oxidative cyclization by vacuolar AS is the biochemical basis of aurone 6-O-glucoside biosynthesis in vivo. Chalcone is the branching point of aurone pathway from the flavone/anthocyanin pathway. CHS, chalcone synthase; CHI, chalcone isomerase; F3H, flavanone 3-hydroxylase; DFR, dihydroflavonol 4-reductase; ANS; anthocyanidin synthase; 3GT, anthocyanin 3-O-glucosyltransferase; FNS, flavone synthase; AS, aureusidin synthase; 4’CGT, chalcone 4’-O-glucosyltransferase; THC, tetrahydroxychalcone; PHC, pentahydroxychalcone. Red arrows, the aurone biosynthetic pathway in vivo reported in this study
